hsa-miR-6080
Homo sapiens, miRTarBase

Content: experimentally tested microRNA to target interactions; genes are those of the organism named

Weak evidence from HITS-CLIP, PMID 19536157 (1):
BLVRA

Weak evidence from HITS-CLIP, PMID 23313552 (1):
- PDE4D (phosphodiesterase 4D)

Weak evidence from HITS-CLIP, PMID 23824327 (2):
- IFNB1 (interferon beta 1)
- TMEM198 (transmembrane protein 198)

Weak evidence from HITS-CLIP, PMID 28735896 (1):
TULP4

Weak evidence from PAR-CLIP, HITS-CLIP, PMID 21572407 (2):
POP7, OIP5

Weak evidence from PAR-CLIP, PMID 20371350 (5):
- HIPK1 (homeodomain interacting protein kinase 1)
- IFT140 (intraflagellar transport 140)
- RO60 (Ro60, Y RNA binding protein)
- SRSF2 (serine and arginine rich splicing factor 2)
- ZNF107 (zinc finger protein 107)

Weak evidence from PAR-CLIP, PMID 21572407 (7):
USP13 RNF157 SYNM KLHL28 TRIM37 ZNF620 ACVR1

Weak evidence from PAR-CLIP, PMID 22012620 (1):
- SMC1A (structural maintenance of chromosomes 1A)

Weak evidence from PAR-CLIP, PMID 22100165 (1):
- AGAP1 (ArfGAP with GTPase domain, ankyrin repeat and PH domain 1)

Weak evidence from PAR-CLIP, PMID 23446348 (2):
- MSANTD4 (Myb/SANT DNA binding domain containing 4 with coiled-coils)
- NDUFA12 (NADH:ubiquinone oxidoreductase subunit A12)

Weak evidence from PAR-CLIP, PMID 23592263 (1):
USP36

Weak evidence from PAR-CLIP, PMID 26701625 (1):
- ATPAF1 (ATP synthase mitochondrial F1 complex assembly factor 1)

Weak evidence from PAR-CLIP, PMID 27292025 (3):
ABCG8, ADAM22, KPNA4
